# Glycerolipid/phospholipid pathway (acyl chain 38:4) (GP_C38_4_mouse_v4_lipids_2)

LIPID MAPS Pathway Editor map (mouse macrophage lipidomics).

Glycerol-3-P => 1-acyl-PA; enzyme: Gpam
Glycerol-3-P => 2-acyl-PA; enzyme: Pnpla3
1-acyl-PA => PA(38:4); enzyme: Agpat6
2-acyl-PA => PA(38:4)
PA(38:4) => CDP-DAG; enzyme: Cds1
CDP-DAG => PI(38:4); enzyme: Cdipt
CDP-DAG => PGP
PGP => PG(38:4)
PG(38:4) + CDP-DAG => Cardiolipin; enzyme: Cls
PA(38:4) => DG(18:0/20:4)_20:4; enzyme: Ppap2a
DG(18:0/20:4)_20:4 => PA(38:4); enzyme: Dgkz
DG(18:0/20:4)_20:4 + CDP-Choline => PC(38:4); enzyme: Chpt1
Choline-P => CDP-Choline; enzyme: Pcyt1a
Choline => Choline-P; enzyme: Chkb
PC(38:4) => Choline + PA(38:4); enzyme: Pld1
PE-(Me)2 => PC(38:4)
PE-Me => PE-(Me)2
PE(38:4) => PE-Me; enzyme: Pemt
CDP-Etn => PE(38:4)
Etn-P => CDP-Etn; enzyme: Pcyt2
PE(38:4) => 1-acyl-PE; enzyme: Pla2g1b
PC(38:4) => 1-acyl-PC; enzyme: Pla2g1b
PC(38:4) => PS(38:4); enzyme: Ptdss1
PE(38:4) => PS(38:4); enzyme: Ptdss2
PS(38:4) => PE(38:4); enzyme: Pisd
Etn => Etn-P; enzyme: Etnk1
PE(38:4) => PA(38:4); enzyme: Pld1